MNXR142941: Core oligosaccharide lipid A diphosphate exchange

Reaction: Core oligosaccharide lipid A diphosphate (MNXM147454) [side 1] = Core oligosaccharide lipid A diphosphate (MNXM147454) [side 2]
Mass and charge balanced. Transport between compartments.
Compounds:
- Core oligosaccharide lipid A diphosphate (MNXM147454; biggM:colipap)

The same reaction in each source database:
- BiGG EX_colipap_e (Core oligosaccharide lipid A diphosphate exchange): Core oligosaccharide lipid A diphosphate [model boundary] = Core oligosaccharide lipid A diphosphate [extracellular]
